Possible Homo sapiens genes, matched automatically to the figure's text: CCR8, ANGPT2, VPS51, TNF, IL6, PTGS2, MTCO2P12, NOS2, ISYNA1

Caption: si-CCR8 alleviates Ang II-induced cell injury in VSMCs through MAPK/NF κB signaling pathway. The presetation image of graphical abstract of this study
Paper: Inhibition of CCR8 attenuates Ang Ⅱ-induced vascular smooth muscle cell injury by suppressing the MAPK/NF-κB pathway . Lisi Liao, et al. Iran J Basic Med Sci. 2022 Sep;25(9):1097-1103. PMC9526881, F7
Pathway figure: Inhibition of CCR8 attenuates Ang Ⅱ-induced vascular smooth muscle cell injury by suppressing the MAPK/NFKB pathway
